Relations of Homo sapiens RPL10P12 in Comparative Toxicogenomics Database, through Pathway Commons

RPL10P12 is affected by Resveratrol [PMID 23557933].